Basic amino-acid permease (ALP1, YNL270C, UniProt P38971)

Organism: Saccharomyces cerevisiae S288C
Location: Membrane; Multi-pass membrane protein
General function: Involved in transport
Specific function: High-affinity permease for basic amino acids

Metabolites
L-Arginine; hydron

Gene Ontology
Component: cell part; membrane; membrane part; intrinsic to membrane; integral to membrane
Function: active transmembrane transporter activity; amine transmembrane transporter activity; amino acid transmembrane transporter activity; transporter activity; transmembrane transporter activity
Process: amine transport; amino acid transport; transmembrane transport; establishment of localization; transport

References
PMID 7941748, PMID 8740425, PMID 9169873, PMID 10654085, PMID 16847258